Mitochondrial amino acid transporter subfamily
Class: transporter

Members:
AGC1: SLC25A12 (solute carrier family 25 member 12)
AGC2: SLC25A13 (solute carrier family 25 member 13)
Mitochondrial glutamate carrier 1: SLC25A22 (solute carrier family 25 member 22)
Mitochondrial glutamate carrier 2: SLC25A18 (solute carrier family 25 member 18)
Mitochondrial ornithine transporter 1: SLC25A15 (solute carrier family 25 member 15)
Mitochondrial ornithine transporter 2: SLC25A2 (solute carrier family 25 member 2)
Carnitine/acylcarnitine carrier: SLC25A20 (solute carrier family 25 member 20)
Basic amino acid carrier: SLC25A29 (solute carrier family 25 member 29)
Branch chain amino acid carrier: SLC25A44 (solute carrier family 25 member 44)
SLC25A45: SLC25A45 (solute carrier family 25 member 45)
solute carrier family 25 member 47: SLC25A47 (solute carrier family 25 member 47)